neophaseic acid biosynthesis

Organism: Arabidopsis thaliana
Source: AraCyc 15.0

Steps:
1. 2-cis-abscisate + NADPH + H+ + oxygen => 9'-hydroxyabscisate + NADP+ + H2O (EC 1.14.13; RXN-16460)
   enzyme: abscisic acid 9'-hydroxylase, encoded by CYP707A3 (AT5G45340.1), CYP707A2 (AT2G29090.1), CYP707A1 (AT4G19230.2), CYP707A4 (AT3G19270.1); inhibited by uniconazole-P; evidence: experimental, PMID 21414645
2. 9'-hydroxyabscisate => neophaseate (RXN-16461; spontaneous)

Genes (4): CYP707A3, CYP707A2, CYP707A1, CYP707A4

Identifier: PWY-7640
Pathway class: Abscisic Acid Degradation
Linked pathways: 2-cis-abscisate -> abscisic acid biosynthesis
Evidence: experimental
References: PMID 18823922, 21976481, 22669585, 22304971, 16669782, 15862093, 19782241, 14671016, 21414645

Summary:
Phytohormones such as 2-cis-abscisate (ABA) are instrumental in plant growth and developmental processes and adaptive responses to alterations of endogenous conditions and environmental stimuli. For instance, 2-cis-abscisate controls seed dormancy and germination, regulates enzyme activities in fatty acid accumulation [PMID 18823922], triggers signaling pathways [PMID 21976481], affects the onset of ripening, and adjusts to various stresses such as dehydration and cold [PMID 22669585, 22304971]. Of utmost importance for controlling all those activities is the homeostasis of 2-cis-abscisate which is maintained by a fine-tuned network of anabolic and catabolic processes [PMID 16669782, 15862093]. 

The central anabolic sequence generating 2-cis-abscisate is the de novo biosynthesis of 2-cis-abscisate (see abscisic acid biosynthesis) whereas several routes exist that can degrade 2-cis-abscisate. The major catabolic pathway for 2-cis-abscisate has been considered to be the 8'-hydroxylation pathway (see phaseic acid biosynthesis which generates the inactive ABA-derivatives phaseic acid and dihydroxyphaseic acid [PMID 15862093]. In addition, the 7'-hydroxylated, i.e. 7'-hydroxyabscisate (see 7'-hydroxyabscisate biosynthesis and 9'-hydroxylated metabolites (this pathway) also produce inactive ABA-derivatives. In contrast to the former catabolic pathways which irreversibly remove active ABA from the equilibrium of the cell, the abscisic acid glucose ester metabolism pathway retains a metabolite, i.e. β-D-glucopyranosyl abscisate which can be readily converted back to 2-cis-abscisate.

The neophaseic acid biosynthesis produces the spontaneously cyclized neophaseate from 9'-hydroxyabscisate [PMID 14671016], the former being an ABA derivative which has been found in a varieties of plants such as Nicotiana tabacum [PMID 19782241], Hordeum vulgare [PMID 22669585], Brassica napus [PMID 18823922], Arabidopsis thaliana [PMID 21976481] and also in fruits of Citrus sinensis and Solanum lycopersicum [PMID 14671016]. It has been demonstrated that the genes encoding for abscisic acid 8'-hydroxylases (CYP707A1, CYP707A2, CYP707A3, CYP707A4) are also able to catalyze the 9'-hydroxylation of 2-cis-abscisate as a side-reaction indicating another flexibility in the regulation of the cellular concentration of 2-cis-abscisate [PMID 21414645].
